Pathway figure: Gene networks activated by specific patterns of action potentials in dorsal root ganglia neurons
Paper: Gene networks activated by specific patterns of action potentials in dorsal root ganglia neurons. Philip R. Lee, et al. Sci Rep. 2017;7:43765. PMC5335607, F3
Automatic matches of the figure's words to Homo sapiens gene names (unchecked): CD44, ANK1, PLD1, TF, RHOA, ELK4, PC, POR
Automatic matches of the figure's words to Mus musculus gene names (unchecked): Cd44, Ank1, Pld1, Rhoa, Abi2, Par3, Arp, Elk4, pc, Por

Caption: Pathway analysis of enriched canonical pathways identifies opposing regulation of Rac signalling by 18/1 and 90/5 patterns of stimulation. Rac signalling pathways were oriented to depict extracellular, cytoplasmic, and nuclear sites of action. Nodes in the pathway are up- (25, red) or down-regulated (11, green) depending on the regulation of target pathway genes. Shaded targets reflect multiple regulated components (e.g. MAPK pathway in 18/1 stimulation pattern). Multiple downstream pathways interacting through Rac, e.g., actin polymerization, translation and membrane ruffling, affect neurite outgrowth and dynamics.
